Pyruvate Met in Thermotoga maritima MSB8
Subsystem of OptFlux repository model iTZ479, a genome-scale metabolic model of Thermotoga maritima MSB8. It holds 9 reactions and 13 genes.

1. acetaldehyde dehydrogenase (acetylating) (ACALDi)
   Acetaldehyde + CoA + NAD+ -> Acetyl-CoA + H+ + NADH  (cytoplasm)
   Genes: TM_0111 and TM_0920

2. pyruvate synthase (POR)
   CoA + ferredoxin (oxidized form 4:2) + Pyruvate <-> Acetyl-CoA + CO2 + ferredoxin (reduced form 4:2) + H+  (cytoplasm)
   Genes: TM_0015 and TM_0016 and TM_0017 and TM_0018

3. phosphotransacetylase (PTAr), EC 2.3.1.8
   Acetyl-CoA + Phosphate <-> Acetyl phosphate + CoA  (cytoplasm)
   Genes: TM_1130

4. acetate kinase (ACKr), EC 2.7.2.1, 2.7.2.15
   Acetate + ATP <-> Acetyl phosphate + ADP  (cytoplasm)
   Genes: TM_0274

5. acylphosphatase (2) (ACYP_2), EC 3.6.1.7
   Acetyl phosphate + H2O -> Acetate + H+ + Phosphate  (cytoplasm)
   Genes: TM_1564

6. L-lactate dehydrogenase (LDH_L), EC 1.1.1.27
   L-Lactate + NAD+ <-> H+ + NADH + Pyruvate  (cytoplasm)
   Genes: TM_1867

7. pyruvate carboxylase (PC), EC 6.4.1.1
   ATP + Bicarbonate + Pyruvate -> ADP + H+ + Oxaloacetate + Phosphate  (cytoplasm)

8. oxaloacetate decarboxylase (OAADC), EC 1.1.1.38, 1.1.1.40, 4.1.1.3
   H+ + Oxaloacetate -> CO2 + Pyruvate  (cytoplasm)
   Genes: TM_0128 and TM_0880

9. malic enzyme (NAD) (ME1), EC 1.1.1.38, 1.1.1.39
   L-Malate + NAD+ -> CO2 + NADH + Pyruvate  (cytoplasm)
   Genes: TM_0542